A compound

[Properties]
- Formula: C16H20N2O6S
- Exact mass: 368.1042
- Mol weight: 368.4048

The compound described above: (S)-N-[3-(3,4-Methylenedioxyphenyl)-2-(mercaptomethyl)-1-oxoprolyl]-(S)-alanine
KEGG compound C01314

[Cross-references]
- PubChem: 4529
- ChEBI: 433
- NIKKAJI: J2.732.430D
